Protoporphyrin-IX biosynthesis in Chlamydomonas reinhardtii (Chlamydomonas smithii)

Class: Porphyrin-containing compound metabolism

Sub-pathway: 5-aminolevulinate from L-glutamyl-tRNA(Glu)
Step 2 of 2: Glutamate-1-semialdehyde 2,1-aminomutase, chloroplastic, gene GSA, UniProt Q39566, EC 5.4.3.8
  (S)-4-amino-5-oxopentanoate = 5-aminolevulinate [RHEA:14265]
  Cofactors: pyridoxal 5'-phosphate
  Location: Plastid, chloroplast

Sub-pathway: coproporphyrinogen-III from 5-aminolevulinate
Step 1 of 4: Delta-aminolevulinic acid dehydratase, chloroplastic, gene HEMB, UniProt Q42682, EC 4.2.1.24
  2 5-aminolevulinate = porphobilinogen + 2 H2O + H(+) [RHEA:24064]
  Cofactors: Mg(2+)
  Location: Plastid, chloroplast
  Function: Catalyzes an early step in the biosynthesis of tetrapyrroles. Binds two molecules of 5-aminolevulinate per subunit, each at a distinct site, and catalyzes their condensation to form porphobilinogen (By similarity).
